microRNA: hsa-miR-3188
Species: Homo sapiens
Database: DIANA-TarBase

Experimentally supported targets (11):
ARHGAP1, LATS2, CDKN1A, OAS3, LSM14B, SETD5, COG2, CCNF, FBXW2, LIMK1, PPP6C
